MNXR207051: reaction in the MetaNetX namespace

Reaction: L-aspartate (MNXM1364497) + L-arginine (MNXM739527) + L-tyrosine (MNXM76) = Tyrosyl-Aspartyl-Arginine (MNXM1560793) + 2 H2O (WATER)
Mass and charge balanced.
Compounds:
- L-aspartate (MNXM1364497; chebi:29991), C4H6NO4, charge -1, SMILES [NH3+][C@@H](CC(=O)[O-])C(=O)[O-]
- L-arginine (MNXM739527; chebi:32682), C6H15N4O2, charge 1, SMILES NC(=[NH2+])NCCC[C@H]([NH3+])C(=O)[O-]
- L-tyrosine (MNXM76; chebi:58315), C9H11NO3, charge 0, SMILES [NH3+][C@@H](CC1=CC=C(O)C=C1)C(=O)[O-]
- Tyrosyl-Aspartyl-Arginine (MNXM1560793; vmhM:tyrasparg), C19H28N6O7, charge 0, SMILES [H]/N=C(\N)NCCCC(N=C(O)C(CC(=O)O)N=C(O)C(N)CC1=CC=C(O)C=C1)C(=O)O
- H2O (WATER; mnx:WATER), H2O, charge 0, SMILES [H]O[H]

The same reaction in each source database:
- VMH TYRASPARGr: 2 Water + Tyrosyl-Aspartyl-Arginine => L-aspartate + L-arginine + L-tyrosine
